In NSCLC cells harbouring activating mutations in the epidermal growth factor receptor (EGFR) and treated with the tyrosine kinase inhibitor (TKI) Gefitinib, Ras/ERK and PI3-kinase-Akt signalling are inhibited
The regulation of oncogenic Ras/ERK signalling by dual-specificity mitogen activated protein kinase phosphatases (MKPs). Andrew M. Kidger, et al. Semin Cell Dev Biol. 2016 Feb;50:125-132. PMC5056954, F3

In NSCLC cells harbouring activating mutations in the epidermal growth factor receptor (EGFR) and treated with the tyrosine kinase inhibitor (TKI) Gefitinib, Ras/ERK and PI3-kinase-Akt signalling are inhibited. However, while Akt activity remains low, Ras/ERK pathway activity recovers. This recovery is driven in part by the activity of the Src tyrosine kinase, but also by the loss of expression of the ERK-specific phosphatase DUSP6/MKP-3. Loss of DUSP6 expression is secondary to the continued inhibition of Akt activity by Gefinitib, resulting in lower levels of the transcription factor Ets1, which normally transactivates the DUSP6 gene promoter to increase expression. This elevated Ras/ERK pathway activity contributes to TKI resistance by reducing the level of the pro-apoptotic Bcl2 family protein Bim-EL, thus promoting cell survival in the continued presence of the drug.

Automatic matches of the figure's words to Mus musculus gene names (unchecked): Src, ras, Dusp6
